Acetyl-CoA acyltransferase (3-ketoacyl-CoA thiolase, mitochondrial, ACAA2, UniProt P42765)

Organism: Homo sapiens
EC: 2.3.1.16
Copies in the complex: 4

Reactions catalysed
Coenzyme A + 7-Methyl-3-oxo-6-octenoyl-CoA => Acetyl-CoA + 5-Methylhex-4-enoyl-CoA
Coenzyme A + 5-Methyl-3-oxo-4-hexenoyl-CoA => Acetyl-CoA + 3-Methylcrotonyl-CoA

Function
Abolishes BNIP3-mediated apoptosis and mitochondrial damage.